Reaction: NADH + (S)-acetoin + H(+) = NAD(+) + (R,S)-butane-2,3-diol
Mass and charge balanced.
Compounds:
- NADH (MNXM10; chebi:57945), C21H27N7O14P2, charge -2, SMILES NC(=O)C1=CN([C@@H]2O[C@H](COP(=O)([O-])OP(=O)([O-])OC[C@H]3O[C@@H](N4C=NC5=C4N=CN=C5N)[C@H](O)[C@@H]3O)[C@@H](O)[C@H]2O)C=CC1
- (S)-acetoin (MNXM1137654; chebi:15687), C4H8O2, charge 0, SMILES CC(=O)[C@H](C)O
- H(+) (MNXM1; mnx:PROTON), H, charge 1, SMILES [H+]
- NAD(+) (MNXM8; chebi:57540), C21H26N7O14P2, charge -1, SMILES NC(=O)C1=CC=C[N+]([C@@H]2O[C@H](COP(=O)([O-])OP(=O)([O-])OC[C@H]3O[C@@H](N4C=NC5=C4N=CN=C5N)[C@H](O)[C@@H]3O)[C@@H](O)[C@H]2O)=C1
- (R,S)-butane-2,3-diol (MNXM9502; chebi:75460), C4H10O2, charge 0, SMILES C[C@H](O)[C@@H](C)O

The same reaction in each source database:
- KEGG: meso-2,3-Butanediol + NAD+ <=> (S)-Acetoin + NADH + H+
- MetaCyc: (R,S)-2,3-butanediol + NAD+ <=> (S)-acetoin + NADH + H+
- Rhea: (R,S)-butane-2,3-diol + NAD(+) = (S)-acetoin + NADH + H(+)
- SABIO-RK: NAD+ + erythro-2,3-Butanediol = NADH + H+ + (S)-Acetoin

Names: meso-2,3-butanediol:NAD+ oxidoreductase [(S)-acetoin forming]; (R,S)-butanediol dehydrogenase [(S)-acetoin-forming]; (R,R)-butanediol dehydrogenase
EC numbers: 1.1.1; 1.1.1.-; 1.1.1.4 ((R,R)-butanediol dehydrogenase)
Source identifiers: KEGG R10504, MetaCyc RXN-11034, Rhea 75419, SABIO-RK 15123
MetaNetX MNXR195390
